Organism: Thermotoga petrophila (strain ATCC BAA-488 / DSM 13995 / JCM 10881 / RKU-1)

Member: Uronate isomerase, gene uxaC (Tpet_0860), UniProt A5IL06, EC 5.3.1.12
  D-glucuronate = D-fructuronate [RHEA:13049]
  aldehydo-D-galacturonate = keto-D-tagaturonate [RHEA:27702]
  Evidence for the pathway: by sequence model
Member: Mannonate dehydratase, gene uxuA (Tpet_0855), UniProt A5IL01, EC 4.2.1.8
  D-mannonate = 2-dehydro-3-deoxy-D-gluconate + H2O [RHEA:20097]
  Cofactors: Fe(2+), Mn(2+)
  Function: Catalyzes the dehydration of D-mannonate.
  Evidence for the pathway: by sequence model

Pathway: pentose and glucuronate interconversion (carbohydrate metabolism) in Thermotoga petrophila (strain ATCC BAA-488 / DSM 13995 / JCM 10881 / RKU-1).
